Fatty acid biosynthesis in Campylobacter curvus (strain 525.92)

Class: Lipid metabolism

Member: Acyl carrier protein, gene acpP (Ccur92_03490), UniProt A7GWR1
  Location: Cytoplasm
  Function: Carrier of the growing fatty acid chain in fatty acid biosynthesis.
  Evidence for the pathway: by sequence model
Member: Beta-ketoacyl-[acyl-carrier-protein] synthase III, gene fabH (Ccur92_15420), UniProt A7H054, EC 2.3.1.180
  malonyl-[ACP] + acetyl-CoA + H(+) = 3-oxobutanoyl-[ACP] + CO2 + CoA [RHEA:12080]
  Location: Cytoplasm
  Function: Catalyzes the condensation reaction of fatty acid synthesis by the addition to an acyl acceptor of two carbons from malonyl-ACP. Catalyzes the first condensation reaction which initiates fatty acid synthesis and may therefore play a role in governing the total rate of fatty acid production. Possesses both acetoacetyl-ACP synthase and acetyl transacylase activities. Its substrate specificity determines the biosynthesis of branched-chain and/or straight-chain of fatty acids.
  Evidence for the pathway: by sequence model
